Oxazolomycin biosynthetic gene cluster (DoBISCUIT) (part 2 of 2)

Organism: Streptomyces albus; strain JA3453

- ozmJ (Oxzol_00150, EF552687 43715-52495, +): polyketide synthase. serine; 1.1 PKS
  modules and substrates: 10
  domain order (lower case is inactive): KS - acp - ACP - ks - DH - ER - KR - ACP
  PMID 20406823: Oxazolomycin biosynthesis in Streptomyces albus JA3453 featuring an "acyltransferase-less" type I polyketide synthase that incorporates two distinct extender units. (J Biol Chem. , 2010) Curator's comment: ※論文中ではLoading moduleをmodule 1としているが、本DBではLoading moduleはmodule 0とするため論文のmodule No.とずれが生じる。 oxazolomycin生合成遺伝子クラスターの報告。 ozmJ: PKS module10(KS, ACP, KS, DH, ER, KR, ACP) ※論文中module11と記載   module10は、oxazolomycinのC3-C4選択性が生じるためのunusual methoxymalonyl-ACP extender unitを取り込むのに関与していると考察している。 2つあるKS domainの触媒三残基は、1st KS domainがCys-His-Hisを保存していたが2nd KS domainはCys-Thr-Hisを保存していた。 これはmalonyl-ACP (or methyl/ethyl-malonyl-ACP) decarboxylationにとって重大な意味を持つHistidine残基の変異により不活性化している可能性が示唆された。 さらに、同定された2つのACPsは、両方ともconserved signature motif (GX(H/D)S) を持っており、これはSerine残基への4'-phosphopantetheine groupの翻訳後の付着を要求していると推測された。ただし、InterPro hitでは ACP domainが3箇所ヒットするが論文中は2箇所だと示しており、これに関するコメントはない。first ACP domainのみconserved signature motifがGxRPとなっており保存されていない。
- ozmK (Oxzol_00160, EF552687 52512-56120, +): polyketide synthase. 1.1 PKS
  modules and substrates: 11
  domain order (lower case is inactive): acp - KS - MT - ACP
  PMID 20406823: Oxazolomycin biosynthesis in Streptomyces albus JA3453 featuring an "acyltransferase-less" type I polyketide synthase that incorporates two distinct extender units. (J Biol Chem. , 2010) Curator's comment: ※論文中ではLoading moduleをmodule 1としているが、本DBではLoading moduleはmodule 0とするため論文のmodule No.とずれが生じる。 oxazolomycin生合成遺伝子クラスターの報告。 ozmN: PKS module11 (ACP, KS, MT, ACP)  ※論文中module12と記載 1st ACP domainは、4'-phosphopantetheineに付着するためのサイトSerineがLeucineに変異しており不活性化を与えると予測している。一方、2nd ACP domainはモチーフが保存されていて十分機能すると推測している。
- ozmL (Oxzol_00170, EF552687 56198-62179, +): non-ribosomal peptide synthetase. 1.2 NRPS
  modules and substrates: 12 serine
  domain order (lower case is inactive): C - A - MT - PCP - C
  PMID 20406823: Oxazolomycin biosynthesis in Streptomyces albus JA3453 featuring an "acyltransferase-less" type I polyketide synthase that incorporates two distinct extender units. (J Biol Chem. , 2010) Curator's comment: ※論文中ではLoading moduleをmodule 1としているが、本DBではLoading moduleはmodule 0とするため論文のmodule No.とずれが生じる。 oxazolomycin生合成遺伝子クラスターの報告。 ozmL: NRPS module12 (C, A, MT, PCP, C)   ※論文中module13と記載 module12の2つのC domainは、spiro-linked beta-lactone/gamma-lactam moietyの同時形成とともにoxazolomycin生合成の終了に関与すると予測。 まず、SerineがA domainにより活性化され、PCPに共有結合する。 その後N末端のC domainがseryl-S-PCPと先行するacyl-S-ACP中間体間のペプチド結合の形成を触媒し、続いてMT domainによりN-メチル化が起こる。 C末端に存在するC domainは、four-membered beta-lactone ringを与えるPCP由来のfull-length hybrid peptide-polyketide productを切り離すと提案している。このcluster内にthioesterase domainは同定されていない。 しかし、C-terminal C domainはcatalytic motif NYFCLDGを持っていて、aminoacyl-ACPとpeptidyl-ACPの縮合にとって不可欠だと言われている重要なHistidine残基が欠けている。 このドメインはペプチド結合の形成だけでなくbeta-lacton環の形成のためのSerine側鎖の環化も触媒することが予期出来ないことを考慮すると、もっと機能的である可能性があると予測している。
- ozmM (Oxzol_00180, EF552687 62176-65349, +): putative trans-acting acyltransferase. trans AT malonyl-CoA; 1.4 Other
  modules and substrates: 13; malonyl-CoA; malonyl-CoA
  domain order (lower case is inactive): AT - AT
  PMID 20406823: Oxazolomycin biosynthesis in Streptomyces albus JA3453 featuring an "acyltransferase-less" type I polyketide synthase that incorporates two distinct extender units. (J Biol Chem. , 2010) Curator's comment: ※論文中ではLoading moduleをmodule 1としているが、本DBではLoading moduleはmodule 0とするため論文のmodule No.とずれが生じる。 oxazolomycin生合成遺伝子クラスターの報告。 invivo site-directed mutagenesisにより活性サイトのアミノ酸残基をOzmM-AT1の活性サイト Ser81->Glyに、OzmM-AT2の活性サイト Ser402->Glyに変異させた株を作製。 OzmM-AT1変異株はoxazolomycin産生に変化がみられなかったことから潜在的なdomainである可能性を示唆し、OzmM-AT2変異株ではoxazolomycin産生が出来なかったことからoxazolomycin生合成に必須である可能性を示唆した。 さらに、OzmMはmethoxymalonyl-CoA extender unitであるmodule10を除くAT-less PKS modulesすべてのmalonyl-CoA extender unitのloadingに関与すると考察。 module10のmethoxymalonyl-CoA extender unitのloadingにはOzmCが関与するとしている。 Related Reference ACC Q8GGP5 PmId PMID 12598647: Type I polyketide synthase requiring a discrete acyltransferase for polyketide biosynthesis. (Proc Natl Acad Sci U S A. , 2003) Curator's comment: Streptomyces atroolivaceus Acyltransferase/oxidoreductase(LnmG) Leinamycin 生合成遺伝子クラスターの報告。 acyltransferase lnmGで唯一のAT activity が確認された。lnmGの不活性化株でLeinamycin biosynthesisが出来ないことを見ている。all six PKS modulesに対して特異的にそして効率的にmalonyl-CoA伸長ユニットのlaodingを触媒することも確認している。
- ozmN (Oxzol_00190, EF552687 65423-80338, +): polyketide synthase. 1.1 PKS
  modules and substrates: 2; 3; 4
  domain order (lower case is inactive): KS - DH - KR - ACP - KS - DH - KR - ACP - KS - DH - KR - MT - ACP
  PMID 20406823: Oxazolomycin biosynthesis in Streptomyces albus JA3453 featuring an "acyltransferase-less" type I polyketide synthase that incorporates two distinct extender units. (J Biol Chem. , 2010) Curator's comment: ※論文中ではLoading moduleをmodule 1としているが、本DBではLoading moduleはmodule 0とするため論文のmodule No.とずれが生じる。 oxazolomycin生合成遺伝子クラスターの報告。 ozmN: PKS module2(KS, DH, KR, ACP)  ※論文中module3と記載 module3(KS, DH, KR, ACP)  ※論文中module4と記載 module4(KS, DH, MT, KR, ACP)※論文中module5と記載 module4のdomain構成がInterProではMTとKRの順番が逆(KS, DH, KR, MT, ACP)。 論文内このORFについては特にコメントなし。
- ozmO (Oxzol_00200, EF552687 80335-83925, +): non-ribosomal peptide synthetase. glycine; 1.2 NRPS
  modules and substrates: 0 glycine
  domain order (lower case is inactive): F - A - PCP
  PMID 20406823: Oxazolomycin biosynthesis in Streptomyces albus JA3453 featuring an "acyltransferase-less" type I polyketide synthase that incorporates two distinct extender units. (J Biol Chem. , 2010) Curator's comment: ※論文中ではLoading moduleをmodule 1としているが、本DBではLoading moduleはmodule 0とするため論文のmodule No.とずれが生じる。 oxazolomycin生合成遺伝子クラスターの報告。 ozmO : NRPS LM(F, A, PCP)   ※論文中module1と記載 このORF(OzmO)はoxazolomycin biosynthesisの開始遺伝子。 OzmO A domainによるGlycineの活性化とformylglycyl-S-PCP産生のためのF doaminによるglycyl-S-PCPのホルミル化が行われると推測している。 配列解析から、ozmO, ozmP, ozmQでオペロンを構成するかもしれないと言っているが、解析はしていない。
- ozmP (Oxzol_00210, EF552687 83971-85119, +): hypothetical protein. 5.4 hypothetical protein
  PMID 20406823: Oxazolomycin biosynthesis in Streptomyces albus JA3453 featuring an "acyltransferase-less" type I polyketide synthase that incorporates two distinct extender units. (J Biol Chem. , 2010) Curator's comment: oxazolomycin生合成遺伝子クラスターの報告。 OzmPは既知のタンパク質と若干の相同性を示すが機能は不明。 N末側がATP pyrophosphataseのsubfamilyや高く保存されたSGGKD motifを持つATP sulfurylase superfamilyにいくつか類似性を示す。 配列解析から、ozmO, ozmP, ozmQでオペロンを構成するかもしれないと言っているが、解析はしていない。
- ozmQ (Oxzol_00220, EF552687 85129-87657, +): polyketide synthase. 1.1 PKS
  modules and substrates: 1
  domain order (lower case is inactive): KS - ACP
  PMID 20406823: Oxazolomycin biosynthesis in Streptomyces albus JA3453 featuring an "acyltransferase-less" type I polyketide synthase that incorporates two distinct extender units. (J Biol Chem. , 2010) Curator's comment: ※論文中ではLoading moduleをmodule 1としているが、本DBではLoading moduleはmodule 0とするため論文のmodule No.とずれが生じる。 oxazolomycin生合成遺伝子クラスターの報告。 ozmQ: PKS module1(KS, ACP)  ※論文中module2と記載 配列解析から、ozmO, ozmP, ozmQでオペロンを構成するかもしれないと言っているが、解析はしていない。
- ozmR (Oxzol_00230, EF552687 89302-88376, -): putative LysR family transcriptional regulator. 4.1 transcriptional regulator
  PMID 20406823: Oxazolomycin biosynthesis in Streptomyces albus JA3453 featuring an "acyltransferase-less" type I polyketide synthase that incorporates two distinct extender units. (J Biol Chem. , 2010) Curator's comment: oxazolomycin生合成遺伝子クラスターの報告。 ozmR :Transcriptional regulator OzmRはLysR familyのregulatorと相同性を示す。 このORFの機能解析はされていない。 Related Reference ACC P94632 PmId PMID 8971704: ( , ) Curator's comment: Corynebacterium glutamicum Lysine export transcriptional regulatory protein lysG(lysG_Cgl1263) exporter LysE geneの上流にある遺伝子 lysG。 an autoregulatory transcriptional regulator of the LysR-type family. [PMID:8971704] lysEのnull mutantはL-lysineを排出できなくなったが、過剰発現ではL-lysineの排出が野生型の5倍になった。 [PMID:11429454] C.gulのLysine export transcriptional regulatory protein lysG。隣接しているlysE (Lysine exporter protein)をregulateしている。
- ozmS (Oxzol_00240, EF552687 89340-89984, +): putative transporter. 4.3 transport
  PMID 20406823: Oxazolomycin biosynthesis in Streptomyces albus JA3453 featuring an "acyltransferase-less" type I polyketide synthase that incorporates two distinct extender units. (J Biol Chem. , 2010) Curator's comment: oxazolomycin生合成遺伝子クラスターの報告。 ozmR :Transporter 相同性からLysE family of transporterに属していると示唆。 機能解析はされていない。 Related Reference ACC P94633 PmId PMID 8971704: ( , ) Curator's comment: Corynebacterium glutamicum Lysine exporter protein(lysE_Cgl1262) lysEのnull mutantはL-lysineを排出できなくなったが、過剰発現ではL-lysineの排出が野生型の5倍になった。 Family/Domain FD IPR001123 Curator's comment: [IPR001123] Lysine exporter protein (LYSE/YGGA) (Family)
- ozmT (Oxzol_00250, EF552687 91329-90010, -): putative threonine--tRNA ligase putative threonyl-tRNA synthetase. 5.1 general function; EC 6.1.1.3
  PMID 20406823: Oxazolomycin biosynthesis in Streptomyces albus JA3453 featuring an "acyltransferase-less" type I polyketide synthase that incorporates two distinct extender units. (J Biol Chem. , 2010) Curator's comment: oxazolomycin生合成遺伝子クラスターの報告。 ozmT: Thr-tRNA synthetase 機能解析はされていない。 Related Reference ACC P18255 PmId PMID 2115870: ( , ) Curator's comment: Bacillus subtilis Threonyl-tRNA synthetase 1(thrSV) threonyl-tRNA synthetaseをコードすると予測されたthrSvm,thrS2の発現とクローニング解析。両遺伝子はE. coli thrS mutantを相補できた。in vivo,in vitroで酵素活性も確認している。
- ozmU (Oxzol_00260, EF552687 95318-92529, -): putative AfsR family transcriptional regulator. SARP family; 4.1 transcriptional regulator
  PMID 20406823: Oxazolomycin biosynthesis in Streptomyces albus JA3453 featuring an "acyltransferase-less" type I polyketide synthase that incorporates two distinct extender units. (J Biol Chem. , 2010) Curator's comment: oxazolomycin生合成遺伝子クラスターの報告。 ozmU: Transcriptional activator SARP familyに属するregulatorだと言っている。 ozmUがozm Gene Clusterの境界。 生合成遺伝子の境界を決定するため、orf(-1), orf(-2), orf(-3)-orf(-5),orf(+1), orf(+2), orf(+3)-orf(+5)欠損株作製。 いずれもoxazolomycin 産生にいかなる影響も与えなかったことから、oxazolomycin生合成には関与しないと結論づけている。 Related Reference ACC C1IC33 PmId Curator's comment: Streptomyces cacaoi subsp. asoensis Response regulator(polY) polyoxin生合成遺伝子 転写解析からpolYがregulatory geneである可能性が示唆された。 また、polY欠損株の解析から、polYはpolyoxin生合成に必須であることを示した(our unpublished data)。 今後さらなる機能解析実験が必要だと述べている。 ACC P25941 PmId PMID 2253887: Primary structure of AfsR, a global regulatory protein for secondary metabolite formation in Streptomyces coelicolor A3(2). (Gene. , 1990) PMID 17434533: AfsR recruits RNA polymerase to the afsS promoter: a model for transcriptional activation by SARPs. (J Mol Biol. , 2007) PMID 11952895: afsS is a target of AfsR, a transcriptional factor with ATPase activity that globally controls secondary metabolism in Streptomyces coelicolor A3(2). (Mol Microbiol. , 2002) Curator's comment: Streptomyces coelicolor_afsR Regulatory protein AfsR [PMID:2253887] S.lividansのafsBを相補。 pigment生産に関するregulatory proteinとして同定。 2次代謝系のglobal regulatory proteinだとしている。 [PMID:17434533] afsRがafsSの上流に結合して、RNA polymeraseのリクルートを介して転写
- ozmV (Oxzol_00270, EF552687 95512-96849, +): putative cytochrome P450. 5.1 general function
  PMID 20406823: Oxazolomycin biosynthesis in Streptomyces albus JA3453 featuring an "acyltransferase-less" type I polyketide synthase that incorporates two distinct extender units. (J Biol Chem. , 2010) Curator's comment: oxazolomycin生合成遺伝子クラスターの報告。 orf(+1): Cytochrome P450 NCBI contig(EF552687)では、ozmVと表記されている。 生合成遺伝子の境界を決定するため、orf(-1), orf(-2), orf(-3)-orf(-5),orf(+1), orf(+2), orf(+3)-orf(+5)欠損株作製。 いずれもoxazolomycin 産生にいかなる影響も与えなかったことから、oxazolomycin生合成には関与しないと結論づけている。 Related Reference ACC O31440 PmId Curator's comment: Bacillus subtilis Cytochrome P450 152A1(cypC) [PMID:10529095] Sphingomonas paucimobilis由来Fatty acid alpha-hydroxylase(O24782)の配列を元に相同性検索。クローニング、酵素活性測定。 Bacillus subtilis (P450(BSbeta))はoxidantとしてhydrogen peroxideを利用しalpha- and beta-positionsでlong-chain fatty acidをヒドロキシル化することを示した。 [PMID:12519760] 結晶構造解析にてmetal ion-binding site決定。 ACC O24782 PmId PMID 9295298: ( , ) Curator's comment: Pseudomonas paucimobilis Fatty acid alpha-hydroxylase Fatty acid alpha-hydroxylaseの解析。 相同性からP450の一種だが、今までにみつかっていないfamilyであることを証明。
- ozmW (Oxzol_00280, EF552687 97134-97799, +): putative hydrolase. 5.1 general function
  PMID 20406823: Oxazolomycin biosynthesis in Streptomyces albus JA3453 featuring an "acyltransferase-less" type I polyketide synthase that incorporates two distinct extender units. (J Biol Chem. , 2010) Curator's comment: oxazolomycin生合成遺伝子クラスターの報告。 orf(+2): hypothetical protein NCBI contig(EF552687)では、ozmWと表記されている。 生合成遺伝子の境界を決定するため、orf(-1), orf(-2), orf(-3)-orf(-5),orf(+1), orf(+2), orf(+3)-orf(+5)欠損株作製。 いずれもoxazolomycin 産生にいかなる影響も与えなかったことから、oxazolomycin生合成には関与しないと結論づけている。 Family/Domain FD IPR006439 Curator's comment: [IPR006439] HAD-superfamily hydrolase, subfamily IA, variant 1 (Family)
- Oxzol_00290 (EF552687 98166-99014, +): putative RNA polymerase sigma factor. 5.1 general function
- Oxzol_00300 (EF552687 99471-100505, +): hypothetical protein. 5.4 hypothetical protein
  note: ozm orf +2
  PMID 20406823: Oxazolomycin biosynthesis in Streptomyces albus JA3453 featuring an "acyltransferase-less" type I polyketide synthase that incorporates two distinct extender units. (J Biol Chem. , 2010) Curator's comment: oxazolomycin生合成遺伝子クラスターの報告。 orf(+4): hypothetical protein NCBI contig(EF552687)では、orf(+2)と表記されている。 生合成遺伝子の境界を決定するため、orf(-1), orf(-2), orf(-3)-orf(-5),orf(+1), orf(+2), orf(+3)-orf(+5)欠損株作製。 いずれもoxazolomycin 産生にいかなる影響も与えなかったことから、oxazolomycin生合成には関与しないと結論づけている。
- Oxzol_00310 (EF552687 102616-100514, -): putative oxidoreductase. 5.1 general function
  note: ozm orf +3
  PMID 20406823: Oxazolomycin biosynthesis in Streptomyces albus JA3453 featuring an "acyltransferase-less" type I polyketide synthase that incorporates two distinct extender units. (J Biol Chem. , 2010) Curator's comment: oxazolomycin生合成遺伝子クラスターの報告。 orf(+5): hypothetical protein NCBI contig(EF552687)では、orf(+3)と表記されている。 生合成遺伝子の境界を決定するため、orf(-1), orf(-2), orf(-3)-orf(-5),orf(+1), orf(+2), orf(+3)-orf(+5)欠損株作製。 いずれもoxazolomycin 産生にいかなる影響も与えなかったことから、oxazolomycin生合成には関与しないと結論づけている。 Related Reference ACC Q46799 PmId Curator's comment: Escherichia coli Xanthine dehydrogenase molybdenum-binding subunit(xdhA) xdhA, b2881(xdhD)それぞれの遺伝子のdeletion mutantを作成し、adenineからのCO2生成の変化を調べている。xdhA mutantではCO2生成の減少が見られ、XdhAはCO2の生成つまりXDH活性に関与しているとしている。 xdhABCと並んでおり、これらはおそらくheterotrimerとなって機能すると思われる。
- Oxzol_00320 (EF552687 103640-102645, -): putative oxidoreductase. 5.1 general function
  note: ozm orf +4
  PMID 9490068: ( , ) Curator's comment: Thauera aromatica 4-hydroxybenzoyl-CoA reductase subunit beta(hcrB) 4-Hydroxybenzoyl-CoA reductaseは、hcrA, hcrB, hcrC subunitで構成される。クローニングと機能解析。 alpha-subunit (HcrA) はMo-cofactor-binding site保存。beta-subunit (HcrB)はおそらく付加的なiron-sulfur cluster。gamma-subunit (HcrC)は2つの[2Fe-2S] clusterをもつ。 ACC P19914 PmId Curator's comment: Hydrogenophaga pseudoflava Carbon monoxide dehydrogenase medium chain(cutM) Carbon monoxide dehydrogenases (CO-DH)をコードするcutM, cutS, cutLで構成される3つの遺伝子を同定。酵素精製時に活性を確認している。 Fluorometric analysisから、このCO-DHのlarge、medium subunitはmolybdoprotein とFAD cofactorに結合し、また、この酵素のiron-sulfur centerはsmall subunitにあるということをが判明。
- Oxzol_00330 (EF552687 104170-103637, -): putative oxidoreductase. 5.1 general function

PKS Type: Trans-AT, PKS-NRPS hybrid
Starter Unit: glycine
Chain Length: 10
Sugar Unit: none
Classification: Polyene-Type Alkaloid
Activity: Antibacterial, Antitumor, Antivirus, Ionophore
Composition: A: C35H49N3O9, Oxazolomycin

References
Utilization of the methoxymalonyl-acyl carrier protein biosynthesis locus for cloning the oxazolomycin biosynthetic gene cluster from Streptomyces albus JA3453. Zhao C, Ju J, Christenson SD, Smith WC, Song D, Zhou X, Shen B, Deng Z. J Bacteriol. 188 (2006) 4142-7, PMID 16707707
The bifunctional glyceryl transferase/phosphatase OzmB belonging to the HAD superfamily that diverts 1,3-bisphosphoglycerate into polyketide biosynthesis. Dorrestein PC, Van Lanen SG, Li W, Zhao C, Deng Z, Shen B, Kelleher NL. J Am Chem Soc. 128 (2006) 10386-7, PMID 16895402
Alternative method for site-directed mutagenesis of complex polyketide synthase in Streptomyces albus JA3453. Song D, Coughlin J, Ju J, Zhou X, Shen B, Zhao C, Deng Z. Acta Biochim Biophys Sin (Shanghai). 40 (2008) 319-26, PMID 18401530
Oxazolomycin biosynthesis in Streptomyces albus JA3453 featuring an "acyltransferase-less" type I polyketide synthase that incorporates two distinct extender units. Zhao C, Coughlin JM, Ju J, Zhu D, Wendt-Pienkowski E, Zhou X, Wang Z, Shen B, Deng Z. J Biol Chem. 285 (2010) 20097-108, PMID 20406823